Regulon: CcpC regulon
Species: Bacillus subtilis subsp. subtilis str. 168
Database: RegPrecise 3
Biological process: Citrate metabolism
Effector: Citrate
Regulator family: LysR
Regulator locus tag: BSU14140
Regulog: CcpC - Bacillales
Regulator type: Transcription factor
Regulation mode: repressor
Size: 5 genes in 3 operons
Method: comparative genomics reconstruction; positions are relative to the first gene's start codon

Regulated operons:
- citB. Site: ATAAGTCGAACTTAT at -141 (score 5.1). Genes: citB (BSU18000): Aconitate hydratase ( EC 4.2.1.3 ).
- ccpC. Site: ATAAGAAAAACTTAT at -37 (score 5.7). Genes: ccpC (BSU14140): Transcriptional repressor of citB and citZ, LacI family.
- citZ-icd-mdh. Site: ATAAAAATTTGTTAT at -172 (score 5.1). Genes: citZ (BSU29140): Citrate synthase (EC 2.3.3.1); icd (BSU29130): Isocitrate dehydrogenase [NADP] (EC 1.1.1.42); mdh (BSU29120): Malate dehydrogenase (EC 1.1.1.37).
